SPATC1L (chromosome 21 open reading frame 56)
Signalling relations curated in SPIKE. Organism: Homo sapiens.

Interacts with: PARN (Y2H) [PMID 17145710]